Target: CMTR2
Organism: Homo sapiens
Identifier: Q8IYT2
Protein name: Cap-specific mRNA (nucleoside-2'-O-)-methyltransferase 2

Regulation collected from pathway and interaction resources:
E2F4 (Transcription factor E2F4) regulates transcription of CMTR2 [HTRIdb; PMID 17531812]

Intercellular roles and location: intracellular, transmembrane, transmembrane predicted